# Glucopsychosine
KEGG glycan G13015
Also called: (Glc)1 (Sph)1

Properties:
  Mass: 162.1 (Sph)
  Composition: (Glc)1 (Sph)1

Cross-references:
  GlyTouCan: G71142DF
